Caption: Biosynthethsis of phenolic acids in S. miltiorrhiza []. Solid arrows indicate the established relationships, and dashed arrows indicate hypothetical relationships. RA is mainly biosynthesized from the pathway showed with black arrows in S. miltiorrhiza, and part is from the pathway showed with green arrows. PAL: phenylalanine ammonialyase, C4H: cinnamic acid 4-hydroxylase, 4CL: 4-coumaroyl: CoA ligase, TAT: tyrosine aminotransferase, HPPR: 4-hydroxyphenylpyruvate reductase, RAS: rosmarinic acid synthase.
Paper: The Biosynthetic Pathways of Tanshinones and Phenolic Acids in Salvia miltiorrhiza. Xiao-Hui Ma, et al. Molecules. 2015 Sep;20(9):16235-16254. PMC6332233, F2
Pathway figure: Biosynthethsis of phenolic acids in S
